monoacyl-sn-glycero-3-phosphate (cpd40892) in ModelSEED biochemistry

formula C3H5O6PR2, charge -2; SMILES *OC[C@H](COP(=O)([O-])[O-])O*

ChEBI 77589

Formed in:
- ATP + Diacylglycerides <=> ADP + H+ + monoacyl-sn-glycero-3-phosphate (rxn49274)
Consumed in:
- H2O + monoacyl-sn-glycero-3-phosphate <=> Phosphate + Diacylglycerides (rxn52339)